Possible Homo sapiens genes, matched automatically to the figure's text: MTOR, SMAD5, SMAD1, EGF, EGFR

Caption: (1) GBM cells can release low levels of L-Glu mainly by xCT antiporter [, ]. (2) Due to loss of EAAT2, GBM cells possessed a low re-uptake rate of L-Glu, maintaining high concentrations of this amino acid in tumor environment []. (3) High levels of L-Glu can activate specific NMDAR, which causes neuronal death by excitotoxicity and facilitates tumor bulk expansion []. (4) GBM cells expressing mutated Ca+2-permeable AMPAR exhibited enhanced migration and proliferation and its blockade led to inhibition of growth and induction of apoptosis []. (5) mGluR3 activation by L-Glu induced GBM proliferation and kept these cells under undifferentiated state. In contrast, mGluR3 inhibition eliminated this constraint and promoted astroglial differentiation [, , , ]. (6) Accordingly to Arcella et al. (2005) [] and Ciceroni et al. (2013) [], MAPK axis supported mGluR3-induced GBM proliferation, (7) since mGluR3 stimulation increased Erk1/2 phosphorylation and its blockade reduced p-Erk1/2 levels. mGluR3 inhibition plus MEK1/2 blockade showed an additive antiproliferative effect on GBM cells []. (8) Moreover, mGluR3-dependet activation of MAPK pathway limited SMAD1/5/8-induced astroglial differentiation, which kept GBM cells under undifferentiated state. Exogenous SMAD1/5/8 stimulation or MEK inhibition prevented this effect []. (9) mGluR3 activation stimulated (10) phosphorylation of Akt/PKB via PI3K activation and this effect was reversed by receptor inhibition [, ]. (11) mGluR3-PI3K axis activation presented a permissive role on GBM cell cycle progression, since mGluR3 inhibition by LY341495 decreased cyclin D1/D2 immunocontent [, ], an early marker of G1/S phase transition []. (12) mGluR3-PI3K axis was also related to GBM chemoresistance. GSC become sensitive to TMZ, an alkylating agent, only if mGluR3 was inhibited or silenced [], which was also mimicked by PI3K blockade. NF-κB activation by Akt/PKB limits pro-apoptotic activity of alkylating agents in GBM cells []. TMZ increased levels of p-IκB and this effect was reversed by mGluR3 or PI3K blockers. NF-κB bockade enabled TMZ toxicity, occluding permissive action of mGluR3 inhibition, indicating NF-κB lies downstream of Akt/PKB in pathway that restrains TMZ toxicity. (13) Akt/PKB also regulates mTOR, which promotes mRNA translation and protein synthesis through p70 S6K and 4E-BP1 phosphorylation []. This signaling pathway was showed to support GBM cells survival []. (14) Concomitant activation of EGFR and mGluR3 could act synergistically in GBM aggressiveness, since simultaneous inhibition of these receptors caused maximum apoptosis in GBM cells, as well as reduced their migration. (15) mGluR1 stimulation promoted GBM cells survival through PI3K-Akt/PKB-mTOR pathway activation []. mGluR1 inhibition markedly decreased cell viability and inhibited PI3K and Akt/PKB phosphorylation. mGluR1 inhibition also decreased levels of p-mTOR and P70 S6K
Paper: Metabotropic glutamate receptors as a new therapeutic target for malignant gliomas. Mery Stefani Leivas Pereira, et al. Oncotarget. 2017 Mar 28;8(13):22279-22298. PMC5400663, Figure 1
Pathway figure: Metabotropic glutamate receptors as a new therapeutic target for malignant gliomas
